NGFR (Homo sapiens): relations recorded in PhosphoSitePlus

NGFR has its phosphorylation controlled by PRKACB [PMID 12682012, 26119933]; PRKCG [PMID 19710323].